Pathway figure: Role Of Atm In Ebv Life Cycle Regulation (A) The central role of ATM in the replication compartment of EBV
Paper: Epstein-Barr Virus (EBV)-Related Lymphoproliferative Disorders in Ataxia Telangiectasia: Does ATM Regulate EBV Life Cycle?. Moussab Tatfi, et al. Front Immunol. 2018;9:3060. PMC6329310, F2
Possible Homo sapiens genes, matched automatically to the figure's text: SP1, RAD52, ATM, RAD51, BMI1, MYC

Caption: Role Of Atm In Ebv Life Cycle Regulation (A) The central role of ATM in the replication compartment of EBV. In the lytic cycle, DNA damage response proteins such as γH2AX, the MRN complex, ATM, SP1, RPA, RAD51, and RAD52 bind the viral genome and promote replication of the virus. Viral proteins are shown in red. BGLF4 phosphorylates H2AX, ATM, and TIP60 which acetylate ATM to promote this replication. ATM phosphorylates and activates Sp1 which is necessary to the formation of the replication compartment comprising a large complex of six core viral replication proteins (BSLF1, BALF2, BBLF2/3, BALF5, BMRF1, and BBLF4). ATM phosphorylates and activates P53, which is inhibited and driven by BZLF1 to the replication compartment. BZLF1 is a major transactivator of the lytic genes promoter OryLyt. P53 binds to Sp1 and promote the activation of OryLyt. P53 is regulated by proteasomal degradation and can induce apoptosis, but BHRF1 inhibits a panel of pro-apoptotic proteins. (B) ATM is regulated by EBV during latency. In the latent cycle, LMP1 downregulates ATM, and upregulates Bmi-1 which also downregulates ATM. On the other hand, LMP1 activates the NFκB pathway which activates ATM. EBNA-1 upregulates NOX2, which generates reactive oxygen species (ROS) that could activate ATM. Once activated, ATM activates CHK2 which promotes cell cycle arrest. However, EBNA-3C and EBNA-3A inhibit many proteins involved in cell cycle control. (C) Potential involvement of ATM in the regulation of EBV latency. ATM could be involv ed in inhibiting the expression of certain viral oncogenes, such as the main viral oncogene LMP1. ATM could also favor the progressive restriction of EBV latency, from type III latency to type I. In type III latency, EBNA-2 interacts with the target of the Notch pathway RBP-JK, recruits coactivators and induces the transcription of pro-proliferative genes like Myc. In type II latency, EBNA-3 replaces EBNA-2, and recruits co-repressors, thus preventing prolonged expression of MYC. In type I latency, RBP-JK is associated with corepressors and only EBNA-1 remains expressed, which allows the attachment of EBV episome on cellular chromosomes.
